EC 3.2.1.20: alpha-glucosidase (BRENDA) (part 9 of 27)
Reaction: Hydrolysis of terminal, non-reducing (1->4)-linked alpha-D-glucose residues with release of D-glucose

Inhibitors (-):
- 1-deoxygalactonojirimycin, kifunensine, and isofagomine are poor inhibitors; Hordeum vulgare [Stanley 2011]
- IC50 values, overview; Beta vulgaris, Oryza sativa, Zea mays subsp. mays [Hakamata 2005]
- NMR structure determination and inhibitory activity of triterpenoid saponin inhibitors isolated from the roots of Gypsophila oldhamiana used in traditional Chinese medicine, overview; Saccharomyces cerevisiae [Luo 2008]
- amino acid derivatives of the monascus orange pigment containing aminohexanoic acid, citrulline, homocitrulline, homoserine, norvaline, ornithine, or aminobutyric acid are poorly inhibitory, overview; Sus scrofa [Kim 2007]
- competition level between inhibitors and substrates, overview; Entamoeba histolytica [Bravo-Torres 2003]
- compounds with alpha-glucosidase inhibitory activity are preliminarily screened and purified from ten different seaweeds (two green, four brown, and four red). The alpha-glucosidase inhibitory activity of the MeOH H2O (4:1, v/v) extract of Polyopes lancifolia at 5 mg/ml is highest at 52.2%, followed by Grateloupia elliptica (42.0%), Sargassum thunbergii (24.3%), and Grateloupia. lanceolata (22.0%) in decreasing order; Saccharomyces cerevisiae [Kim 2008]
- defatted EtOH extract of the seeds of Syagrus romanzoffiana shows 55% inhibitory activity against alpha-glucosidase at a concentration of 0.010 mg/ml, inhibitor structure determination by NMR, overview; Geobacillus stearothermophilus [Lam 2008]
- inhibition of isozymes, IC50 values, overview, no inhibition of all isozymes by 2,6-anhydro-7-deoxy-7-[(2,2-dimethyl-1-methylidenepropyl)amino]-D-glycero-L-gulo-heptitol; Apis mellifera [Hakamata 2005]
- inhibition profiles of the individual N- and C-terminal catalytic subunits of the enzyme by clinical glucosidase inhibitors, acarbose and miglitol, and glucosidase inhibitors from an Ayurvedic remedy used for the treatment of type II diabetes, overview; inhibition profiles of the individual N- and C-terminal catalytic subunits of the enzyme, overview; Homo sapiens [Jones 2011]
- inhibitors with in vivo antidiabetic effect, serum glucose levels after single oral administration of various compounds to STZ diabetic rats decrease; Saccharomyces cerevisiae [Park 2008]
- inhibitory and binding effects of four imino sugars on a recombinant human acid alpha-glucosidase, alglucosidase alfa, by means of inhibition assaying and isothermal titration calorimetry (ITC); Homo sapiens [Yoshimizu 2008]
- no inactivation with 1-ethyl-3-[3-(dimethylamino)propyl]carbodi-imide, tetranitromethane, N-ethylmaleimide, iodoacetate, p-chloromercuribenzoate, 4-chloromercuriphenylsulfonic acid, di-isopropyl fluorophosphate, PMSF. The presence of glucose and maltose, the end-products of the hydrolysis of sucrose, maltose and maltotriose, does not affect the hydrolytic activity of the enzyme; Ferroplasma acidiphilum [Ferrer 2005]
- no inhibition by 1,4-dideoxy-1,4-((S)-[(2S,3S)-2,3,4-trihydroxybutyl]episulfoniumylidene)-L-arabinitol methylsulfate; Rattus norvegicus [Tanabe 2007]
- no inhibition by 2,6-anhydro-1-deoxy-1-[(1-oxopentyl-5-hydroxy)amino]-D-glycero-D-ido-heptitol, 2,6-anhydro-7-deoxy-7-([1-(hydroxymethyl)ethenyl]amino)-D-glycero-L-gulo-heptitol, 2,6-anhydro-7-deoxy-7-[(3-hydroxy-1-methylidenepropyl)amino]-D-glycero-L-gulo-heptitol, 2,6-anhydro-7-deoxy-7-[(4-hydroxy-1-methylidenebutyl)amino]-D-glycero-L-gulo-heptitol, 2,6-anhydro-7-deoxy-7-[(6-hydroxy-1-methylidenehexyl)amino]-D-glycero-L-gulo-heptitol, 2,6-anhydro-7-deoxy-7-[(1-methylethenyl)amino]-D-glycero-L-gulo-heptitol, and 2,6-anhydro-7-deoxy-7-[(2,2-dimethyl-1-methylidenepropyl)amino]-D-glycero-L-gulo-heptitol, IC50 values of alpha-glucosidase I and alpha-glucosidase II, overview; Rattus norvegicus [Hakamata 2005]
- no inhibition by 2,6-anhydro-7-deoxy-7-([1-(hydroxymethyl)ethenyl]amino)-D-glycero-L-gulo-heptitol, 2,6-anhydro-7-deoxy-7-[(3-hydroxy-1-methylidenepropyl)amino]-D-glycero-L-gulo-heptitol, 2,6-anhydro-7-deoxy-7-[(4-hydroxy-1-methylidenebutyl)amino]-D-glycero-L-gulo-heptitol, 2,6-anhydro-7-deoxy-7-[(6-hydroxy-1-methylidenehexyl)amino]-D-glycero-L-gulo-heptitol, and 2,6-anhydro-7-deoxy-7-[(1-methylethenyl)amino]-D-glycero-L-gulo-heptitol, 2,6-anhydro-7-deoxy-7-[(1-phenylethenyl)amino]-D-glycero-L-gulo-heptitol, and 2,6-anhydro-7-deoxy-7-[(2,2-dimethyl-1-methylidenepropyl)amino]-D-glycero-L-gulo-heptitol, IC50 values, overview; Geobacillus stearothermophilus [Hakamata 2005]
- no inhibition by 2,6-anhydro-7-deoxy-7-([1-(hydroxymethyl)ethenyl]amino)-D-glycero-L-gulo-heptitol, 2,6-anhydro-7-deoxy-7-[(4-hydroxy-1-methylidenebutyl)amino]-D-glycero-L-gulo-heptitol, 2,6-anhydro-7-deoxy-7-[(6-hydroxy-1-methylidenehexyl)amino]-D-glycero-L-gulo-heptitol, and 2,6-anhydro-7-deoxy-7-[(1-methylethenyl)amino]-D-glycero-L-gulo-heptitol, IC50 values, overview; Saccharomyces cerevisiae [Hakamata 2005]
- no inhibition by 2,6-anhydro-7-deoxy-7-[(6-hydroxy-1-methylidenehexyl)amino]-D-glycero-L-gulo-heptitol, IC50 values, overview; Aspergillus niger [Hakamata 2005]
- no inhibition by acarbose; Saccharomyces cerevisiae [Hari Babu 2008]
- no inhibition by andrographolide, a cytotoxic agent of the plant Andrographis paniculata, which is extensively used in the traditional Chinese medicine, and no inhibition by derivatives 8,17-epoxyandrographolide, 14-deoxy-12,13-dihydroandrographolide, 14-deoxy-11,12-didehydro-15-(2,8-dimethanyl-2,7-octanedieneylidene)-andrographolide, 14-deoxy-11,12-didehydro-15-p-fluorobenzylidene andrographolide, and 14-deoxy-11,12-didehydro-15-p-chlorobenzylidene andrographolide at 0.1 mM; Saccharomyces cerevisiae [Xu 2007]
- no inhibition by australine, mannose, and 2-deoxy-D-glucose, not affected by N-(3-dimethylaminopropyl)-N'-ethylcarbodiimide; Entamoeba histolytica [Bravo-Torres 2004]
- no inhibition by daidzein, catechin, apigenin, hesperetin, naringenin, and genistein at 0.5 mM; Rattus norvegicus [Tadera 2006]
- no inhibition by phosphate; Trichomonas vaginalis [Ter Kuile 2000]
- no inhibition by phytate; Geobacillus thermodenitrificans [Ezeji 2006]
- no inhibition with acarbose or voglibose; Saccharomyces cerevisiae [Hou 2008]
- not inhibited by EDTA; Bifidobacterium longum subsp. Longum [Kim 2017]
- not inhibited by rutin; Homo sapiens [Jhong 2015]
- short glucose oligomers from sucrase-isomaltase digested starch, substrate inhibition at high concentrations; Homo sapiens [Quezada-Calvillo 2007b]
- structure of the N-terminal catalytic subunit and basis of inhibition and substrate specificity; Homo sapiens [Sim 2008]
- synthesis of a series of non-sugar-type alpha-glucosidase inhibitors, bearing a phthalimide moiety connected to a variously substituted phenoxy ring by an alkyl chain, efficacy of the inhibition activity appears to be governed by the chain length of the substrate. Derivatives bearing a chlorine atom along with a strong electron-withdrawing group, such as a nitro group, are the most potent of the series; Saccharomyces cerevisiae [Pascale 2010]
- synthesis, biological activity, and molecular modeling studies of 1H-1,2,3-triazole derivatives of carbohydrates as alpha-glucosidases inhibitors. Methyl-2,3-O-isopropylidene-beta-D-ribofuranosides, such as the 4-(1-cyclohexenyl)-1,2,3-triazole derivative, are among the most active compounds, showing up to 25fold higher inhibitory potency than the complex oligosaccharide acarbose. Docking study and homology modeling, transition-state-mimicking mechanism, overview; Saccharomyces cerevisiae [Ferreira 2010]
- xanthones and their derivatives exhibit strong inhibitory activities toward alpha-glucosidase; Saccharomyces cerevisiae [Liu 2008]
- (-)-epigallocatechin gallate; Saccharomyces cerevisiae [Yang 2016]
- (1R,5R)-3-methylidene-6,8-bis[(1S)-1-phenylethyl]-6,8-diazabicyclo[3.2.2]nonane-7,9-dione; Saccharomyces cerevisiae [Arcelli 2010]
- (1R,5R)-3-methylidene-6,8-diazabicyclo[3.2.2]nonane-7,9-dione; Saccharomyces cerevisiae [Arcelli 2010]
- (1S,5S)-3-methylidene-6,8-bis[(1S)-1-phenylethyl]-6,8-diazabicyclo[3.2.2]nonane-7,9-dione; Saccharomyces cerevisiae [Arcelli 2010]
- (1S,6S)-7,9-bis[(1S)-1-phenylethyl]-7,9-diazabicyclo[4.2.2]decane-8,10-dione; Saccharomyces cerevisiae [Arcelli 2010]
- (2E)-3-[(3-fluorophenyl)amino]-2-[4-(2-oxo-2H-chromen-3-yl)-1,3-thiazol-2-yl]prop-2-enenitrile (75.2% inhibition at 50 microM); Saccharomyces cerevisiae [Park 2008]
- (2R,2'R,7R)-2,2'-dioctyl-5'-oxotetrahydro-4H-spiro[1,3-benzodioxole-5,4'-[1,3]dioxolan]-7-yl (2E)-3-(3,4-dihydroxyphenyl)prop-2-enoate; Geobacillus stearothermophilus, Saccharomyces cerevisiae [Ma 2008]
- (2R,2'S,7R)-2,2'-dioctyl-5'-oxotetrahydro-4H-spiro[1,3-benzodioxole-5,4'-[1,3]dioxolan]-7-yl (2E)-3-(3,4-dihydroxyphenyl)prop-2-enoate; Geobacillus stearothermophilus, Saccharomyces cerevisiae [Ma 2008]
- (2R,3R,4R,5S)-2-(hydroxymethyl)piperidine-3,4,5-triol; Saccharomyces cerevisiae [Hari Babu 2008]
- (2R,3S,4S)-1-[(2S,3S)-2,4-dihydroxy-3-(tridecyloxy)butyl]-3,4-dihydroxy-2-(hydroxymethyl)tetrahydrothiophenium; Homo sapiens [Eskandari 2011]
- (2R,3S,4S)-1-[(2S,3S)-2,4-dihydroxy-3-methoxybutyl]-3,4-dihydroxy-2-(hydroxymethyl)tetrahydrothiophenium; Homo sapiens [Eskandari 2011]
- (2R,3S,4S)-1-[(2S,3S)-3-(benzyloxy)-2,4-dihydroxybutyl]-3,4-dihydroxy-2-(hydroxymethyl)tetrahydrothiophenium; Homo sapiens [Eskandari 2011]
- (2R,3S,4S)-1-[(2S,3S)-3-ethoxy-2,4-dihydroxybutyl]-3,4-dihydroxy-2-(hydroxymethyl)tetrahydrothiophenium; Homo sapiens [Eskandari 2011]
- (2R,7R,8R,9R)-8,9-dihydroxy-2-octyl-4-oxo-1,3-dioxaspiro[4.5]dec-7-yl (2E)-3-(3,4-dihydroxyphenyl)prop-2-enoate; Geobacillus stearothermophilus, Saccharomyces cerevisiae [Ma 2008]
- (2S,2'R,7R)-2,2'-dioctyl-5'-oxotetrahydro-4H-spiro[1,3-benzodioxole-5,4'-[1,3]dioxolan]-7-yl (2E)-3-(3,4-dihydroxyphenyl)prop-2-enoate; Geobacillus stearothermophilus, Saccharomyces cerevisiae [Ma 2008]
- (2S,2'S,7R)-2,2'-dioctyl-5'-oxotetrahydro-4H-spiro[1,3-benzodioxole-5,4'-[1,3]dioxolan]-7-yl (2E)-3-(3,4-dihydroxyphenyl)prop-2-enoate; Geobacillus stearothermophilus, Saccharomyces cerevisiae [Ma 2008]
- (2S,5S)-2-benzyl-3,11-bis[(1S)-1-phenylethyl]-2,3,5,6-tetrahydro-5,2-(epiminomethano)-3-benzazocine-4,12(1H)-dione; Saccharomyces cerevisiae [Arcelli 2010]
- (2S,5S)-2-methyl-3,11-bis[(1S)-1-phenylethyl]-2,3,5,6-tetrahydro-5,2-(epiminomethano)-3-benzazocine-4,12(1H)-dione; Saccharomyces cerevisiae [Arcelli 2010]
- (2S,5S)-3,11-bis[(1S)-1-phenylethyl]-2,3,5,6-tetrahydro-5,2-(epiminomethano)-3-benzazocine-4,12(1H)-dione; Saccharomyces cerevisiae [Arcelli 2010]
- (2S,7R,8R,9R)-8,9-dihydroxy-2-octyl-4-oxo-1,3-dioxaspiro[4.5]dec-7-yl (2E)-3-(3,4-dihydroxyphenyl)prop-2-enoate; Geobacillus stearothermophilus, Saccharomyces cerevisiae [Ma 2008]
- (3beta,18alpha,21alpha)-urs-20(30)-ene-3,21-diyl-diacetate (diacetate derivative, good alpha-glucosidase inhibitory activity); Saccharomyces cerevisiae [Atta-ur-Rahman 2008]
- (4R,4aR,8aS)-4-[(E)-2-(furan-3-yl)ethenyl]-2-hydroxy-3,4a,8,8-tetramethyl-4a,5,6,7,8,8a-hexahydronaphthalen-1(4H)-one; Rattus norvegicus [Prabhakar Reddy 2009]
- (4R,4aR,8aS)-4-[(E)-2-(furan-3-yl)ethenyl]-3,4a,8,8-tetramethyl-1-oxo-1,4,4a,5,6,7,8,8a-octahydronaphthalen-2-yl acetate; Rattus norvegicus [Prabhakar Reddy 2009]
- (4R,4aR,8aS)-4-[(E)-2-(furan-3-yl)ethenyl]-3-(hydroxymethyl)-4a,8,8-trimethyl-4a,5,6,7,8,8a-hexahydronaphthalen-1(4H)-one; Rattus norvegicus [Prabhakar Reddy 2009]
- (4S,4aR,8aS)-4-[(E)-2-(furan-3-yl)ethenyl]-3,4a,8,8-tetramethyl-4a,5,6,7,8,8a-hexahydronaphthalen-1(4H)-one; Rattus norvegicus [Prabhakar Reddy 2009]
- (5E)-1-(3-chloro-4-methoxyphenyl)-5-([1-[2-(3-methylphenoxy)ethyl]-1H-pyrrol-2-yl]methylidene)pyrimidine-2,4,6(1H,3H,5H)-trione (88.7% inhibition at 50 microM); Saccharomyces cerevisiae [Park 2008]
- (5E)-1-(4-ethylphenyl)-5-([1-[2-(3-methylphenoxy)ethyl]-1H-pyrrol-2-yl]methylidene)pyrimidine-2,4,6(1H,3H,5H)-trione (86.0% inhibition at 50 microM); Saccharomyces cerevisiae [Park 2008]
- (6aS,12aR)-5,5-dimethyl-5,6a,7,12a-tetrahydroisochromeno[4,3-b]chromene-3,4,8,10-tetrol; Geobacillus stearothermophilus, Saccharomyces cerevisiae [Ma 2008]
- (7R,8R,9R)-2,2-dihexyl-8,9-dihydroxy-4-oxo-1,3-dioxaspiro[4.5]dec-7-yl (2E)-3-(3,4-dihydroxyphenyl)prop-2-enoate; Geobacillus stearothermophilus, Saccharomyces cerevisiae [Ma 2008]
- (7R,8R,9R)-8,9-dihydroxy-4-oxo-2,2-dipentyl-1,3-dioxaspiro[4.5]dec-7-yl (2E)-3-(3,4-dihydroxyphenyl)prop-2-enoate; Geobacillus stearothermophilus, Saccharomyces cerevisiae [Ma 2008]
- 1,10-phenanthroline (no inhibition of isozyme MG4, 22.5 inhibition of isozyme MG6); Camelus dromedarius [Mohamed 2007]
- 1,2:3,4-di-O-isopropylidene-6-(4-phenyl-1H-1,2,3-triazole-1-yl)-alpha-D-galactopyranose (99.4% inhibition at 0.5 mM); Saccharomyces cerevisiae [Ferreira 2010]
- 1,2:5,6-di-O-isopropylidene-3-(4-phenyl-1H-1,2,3-triazole-1-yl)-alpha-D-allofuranose (73.1% inhibition at 0.5 mM); Saccharomyces cerevisiae [Ferreira 2010]
- 1,3-dihydroxy-2-nitro-12H-benzo[b]xanthen-12-one (highest inhibitory activity); Saccharomyces cerevisiae [Liu 2008]
- 1,3-dihydroxy-4-nitro-9H-xanthen-9-one (lowest inhibitory activity); Saccharomyces cerevisiae [Liu 2008]
- 1,4-dideoxy-1,4-((R)-[(2S,3S)-2,3,4-trihydroxybutyl]episulfoniumylidene)-D-arabinitol chloride (synthesis, overview); Rattus norvegicus [Tanabe 2007]
- 1,4-dideoxy-1,4-((R)-[(2S,3S)-2,3,4-trihydroxybutyl]episulfoniumylidene)-D-arabinitol methyl sulfate (synthesis, overview); Rattus norvegicus [Tanabe 2007]
- 1,4-dideoxy-1,4-((R)-[(2S,3S)-2,4-dihydroxy-3-(sulfooxy)butyl]episulfoniumylidene)-L-arabinitol inner salt (slight inhibition, synthesis, overview); Rattus norvegicus [Tanabe 2007]
- 1,7-(3-pentanone) 3,4-(3-pentanone)-chlorogenic acid diketal; Geobacillus stearothermophilus, Saccharomyces cerevisiae [Ma 2008]
- 1,7-(3-pentanone) chlorogenic acid ketal; Geobacillus stearothermophilus, Saccharomyces cerevisiae [Ma 2008]
- 1,7-(4-heptanone) 3,4-(4-heptanone)-chlorogenic acid diketal; Geobacillus stearothermophilus, Saccharomyces cerevisiae [Ma 2008]
- 1,7-(4-heptanone) chlorogenic acid ketal; Geobacillus stearothermophilus, Saccharomyces cerevisiae [Ma 2008]
- 1,7-(5-nonanone) 3,4-(5-nonanone)-chlorogenic acid diketal; Geobacillus stearothermophilus, Saccharomyces cerevisiae [Ma 2008]
- 1,7-(5-nonanone) chlorogenic acid ketal; Geobacillus stearothermophilus, Saccharomyces cerevisiae [Ma 2008]
- 1,7-(6-undecanone) 3,4-(6-undecanone)-chlorogenic acid diketal; Geobacillus stearothermophilus, Saccharomyces cerevisiae [Ma 2008]
- 1,7-(8-pentadecanone) chlorogenic acid ketal; Geobacillus stearothermophilus, Saccharomyces cerevisiae [Ma 2008]
- 1,7-(9-heptadecanone) 3,4-(9-heptadecanone)-chlorogenic acid diketal; Geobacillus stearothermophilus, Saccharomyces cerevisiae [Ma 2008]
- 1,7-(9-heptadecanone) chlorogenic acid ketal; Geobacillus stearothermophilus, Saccharomyces cerevisiae [Ma 2008]
- 1,7-(acetone) 3,4-(acetone)-chlorogenic acid diketal; Geobacillus stearothermophilus, Saccharomyces cerevisiae [Ma 2008]
- 1,7-(acetone) chlorogenic acid ketal; Geobacillus stearothermophilus, Saccharomyces cerevisiae [Ma 2008]
- 1,7-(diheptyl ketone) 3,4-(diheptyl ketone)-chlorogenic acid diketal; Geobacillus stearothermophilus, Saccharomyces cerevisiae [Ma 2008]
- 1,7-(dihexyl ketone) 3,4-(dihexyl ketone)-chlorogenic acid diketal; Geobacillus stearothermophilus, Saccharomyces cerevisiae [Ma 2008]
- 1-deoxynojirimycin; Saccharomyces cerevisiae, Candida albicans, Apis mellifera, Aspergillus niger, Beta vulgaris, Geobacillus stearothermophilus, Oryza sativa, Saccharolobus solfataricus, Zea mays, Hordeum vulgare [Ngoupayo 2008, Frade-Perez 2010, Hakamata 2009, Pascale 2010, Stanley 2011]
- 1-deoxynojirimycin (competitive inhibition, binds strongly to the enzyme); Homo sapiens [Yoshimizu 2008]
- 1-deoxynojirimycin (competitive, inhibitory potential depends on the substrate used); Entamoeba histolytica [Bravo-Torres 2003]
- 1-deoxynojirimycin hydrochloride; Geobacillus stearothermophilus, Saccharomyces cerevisiae [Ma 2008]
- 1-deoxynojirimycine (strong inhibition of hydrolysis of kojibiose, nigerose); Entamoeba histolytica [Bravo-Torres 2004]
- 12,13-dihydroandrographolide; Saccharomyces cerevisiae [Xu 2007]
- 13,14-didehydro-12-hydroxy-3,19-methene-O-andrographolide; Saccharomyces cerevisiae [Xu 2007]
- 13-hydroxykompasinol A (isolated from seeds of Syagrus romanzoffiana); Geobacillus stearothermophilus [Lam 2008]
- 14-deoxy-11,12-didehydro-15-(2-furanmethanylidene)-andrographolide; Saccharomyces cerevisiae [Xu 2007]
- 14-deoxy-11,12-didehydro-15-isopropylideneandrographolide; Saccharomyces cerevisiae [Xu 2007]
- 14-deoxy-11,12-didehydro-15-p-methoxylbenzylidene andrographolide; Saccharomyces cerevisiae [Xu 2007]
- 14-deoxy-11,12-didehydro-15-trimethoxylbenzylidene andrographolide; Saccharomyces cerevisiae [Xu 2007]
- 14-deoxy-11,12-didehydro-3,19-dinicotinate-15-(2,8-dimethanyl-2,7-octanedieneylidene)-andrographolide; Saccharomyces cerevisiae [Xu 2007]
- 14-deoxy-11,12-didehydro-3,19-dinicotinate-15-(2-furanmethanylidene)-andrographolide; Saccharomyces cerevisiae [Xu 2007]
- 14-deoxy-11,12-didehydro-3,19-dinicotinate-15-(p-(dimethylamino)benzylidene)-andrographolide; Saccharomyces cerevisiae [Xu 2007]
- 14-deoxy-11,12-didehydro-3,19-dinicotinate-15-p-methoxybenzylidene andrographolide; Saccharomyces cerevisiae [Xu 2007]
- 14-deoxy-11,12-didehydro-3,19-dinicotinateandrographolide; Saccharomyces cerevisiae [Xu 2007]
- 14-deoxy-11,12-didehydroandrographolide; Saccharomyces cerevisiae [Xu 2007]
- 14-deoxy-15-(p-(dimethanylamino)-benzylidene)-11,12-didehydroandrographolide; Saccharomyces cerevisiae [Xu 2007]
- 15-(benzo[1,3]dioxole-5-methanylidene)-14-deoxy-11,12-didehydroandrographolide; Saccharomyces cerevisiae [Xu 2007]
- 15-(m-bromoacylbenzylidene)-14-deoxy-11,12-didehydro-3,19-dinicotinateandrographolide; Saccharomyces cerevisiae [Xu 2007]
- 15-benzylidene-14-deoxy-11,12-didehydro-3,19-dinicotinateandrographolide; Saccharomyces cerevisiae [Xu 2007]
- 15-benzylidene-14-deoxy-11,12-didehydroandrographolide; Saccharomyces cerevisiae [Xu 2007]
- 15-m-bromoacylbenzylidene-14-deoxy-11,12-didehydroandrographolide; Saccharomyces cerevisiae [Xu 2007]
- 15-p-chlorobenzylidene-14-deoxy-11,12-didehydro-3,19-dinicotinateandrographolide (strong inhibition); Saccharomyces cerevisiae [Xu 2007]
- 16-hydroxy-cleroda-3,13-dine-16,15-olide (25% inhibition at 0.1 mM); Homo sapiens [Jhong 2015]
- 17-epi-methyl-6-hydroxyangolensate (intybusoloid, triterpenoid from Cichorium intybus, methanolic extract of seeds); Saccharomyces cerevisiae [Atta-ur-Rahman 2008]
- 18alpha,19beta-20(30)-taraxasten-3beta,21alpha-diol (cichoridiol, triterpenoid from Cichorium intybus, methanolic extract of seeds, good alpha-glucosidase inhibitory activity); Saccharomyces cerevisiae [Atta-ur-Rahman 2008]
- 2,4,6-tribromophenol (purified from the red alga Grateloupia elliptica); Geobacillus stearothermophilus, Rattus norvegicus, Saccharomyces cerevisiae [Kim 2008]
- 2,4-Dibromophenol (purified from the red alga Grateloupia elliptica); Geobacillus stearothermophilus, Rattus norvegicus, Saccharomyces cerevisiae [Kim 2008]
- 2,6-anhydro-1-deoxy-1-[(1-oxopentyl-5-hydroxy)amino]-D-glycero-D-ido-heptitol; Aspergillus niger, Beta vulgaris, Oryza sativa, Zea mays subsp. mays [Hakamata 2005]
- 2,6-anhydro-1-deoxy-1-[(1-oxopentyl-5-hydroxy)amino]-D-glycero-D-ido-heptitol (competitive); Saccharomyces cerevisiae [Hakamata 2005]
- 2,6-anhydro-1-deoxy-1-[(1-oxopentyl-5-hydroxy)amino]-D-glycero-D-ido-heptitol (inhibition of isozymes HBGase I and HBGase II); Apis mellifera [Hakamata 2005]
- 2,6-anhydro-1-deoxy-1-[(1-oxopentyl-5-hydroxy)amino]-D-glycero-D-ido-heptitol (mixed inhibition type); Geobacillus stearothermophilus [Hakamata 2005]
- 2,6-anhydro-7-deoxy-7-([1-(hydroxymethyl)ethenyl]amino)-D-glycero-L-gulo-heptitol; Aspergillus niger, Beta vulgaris, Oryza sativa, Zea mays subsp. mays [Hakamata 2005]
- 2,6-anhydro-7-deoxy-7-([1-(hydroxymethyl)ethenyl]amino)-D-glycero-L-gulo-heptitol (inhibition of isozymes HBGase I and HBGase II); Apis mellifera [Hakamata 2005]
- 2,6-anhydro-7-deoxy-7-[(1-methylethenyl)amino]-D-glycero-L-gulo-heptitol; Aspergillus niger, Beta vulgaris, Oryza sativa, Zea mays subsp. mays [Hakamata 2005]
- 2,6-anhydro-7-deoxy-7-[(1-methylethenyl)amino]-D-glycero-L-gulo-heptitol (inhibition of isozyme HBGase I); Apis mellifera [Hakamata 2005]
- 2,6-anhydro-7-deoxy-7-[(1-phenylethenyl)amino]-D-glycero-L-gulo-heptitol; Aspergillus niger, Beta vulgaris, Oryza sativa, Rattus norvegicus, Zea mays subsp. mays [Hakamata 2005]
- 2,6-anhydro-7-deoxy-7-[(1-phenylethenyl)amino]-D-glycero-L-gulo-heptitol (competitive); Saccharomyces cerevisiae [Hakamata 2005]
- 2,6-anhydro-7-deoxy-7-[(1-phenylethenyl)amino]-D-glycero-L-gulo-heptitol (inhibition of isozymes HBGase I and HBGase II); Apis mellifera [Hakamata 2005]
- 2,6-anhydro-7-deoxy-7-[(2,2-dimethyl-1-methylidenepropyl)amino]-D-glycero-L-gulo-heptitol; Aspergillus niger, Beta vulgaris, Oryza sativa, Saccharomyces cerevisiae, Zea mays subsp. mays [Hakamata 2005]
- 2,6-anhydro-7-deoxy-7-[(3-hydroxy-1-methylidenepropyl)amino]-D-glycero-L-gulo-heptitol; Aspergillus niger, Beta vulgaris, Oryza sativa, Saccharomyces cerevisiae, Zea mays subsp. mays [Hakamata 2005]
- 2,6-anhydro-7-deoxy-7-[(3-hydroxy-1-methylidenepropyl)amino]-D-glycero-L-gulo-heptitol (inhibition of isozymes HBGase II and HBGase III); Apis mellifera [Hakamata 2005]
- 2,6-anhydro-7-deoxy-7-[(4-hydroxy-1-methylidenebutyl)amino]-D-glycero-L-gulo-heptitol; Aspergillus niger, Beta vulgaris, Oryza sativa, Zea mays subsp. mays [Hakamata 2005]
- 2,6-anhydro-7-deoxy-7-[(4-hydroxy-1-methylidenebutyl)amino]-D-glycero-L-gulo-heptitol (inhibition of isozyme HBGase II); Apis mellifera [Hakamata 2005]
- 2,6-anhydro-7-deoxy-7-[(6-hydroxy-1-methylidenehexyl)amino]-D-glycero-L-gulo-heptitol; Beta vulgaris, Oryza sativa, Zea mays subsp. mays [Hakamata 2005]
- 2,6-anhydro-7-deoxy-7-[(6-hydroxy-1-methylidenehexyl)amino]-D-glycero-L-gulo-heptitol (inhibition of isozyme HBGase II); Apis mellifera [Hakamata 2005]
- 2-(10-phenoxydecyl)-1H-isoindole-1,3(2H)-dione; Saccharomyces cerevisiae [Pascale 2010]
- 2-(2-phenoxyethyl)-1H-isoindole-1,3(2H)-dione; Saccharomyces cerevisiae [Pascale 2010]
- 2-(3-phenoxypropyl)-1H-isoindole-1,3(2H)-dione; Saccharomyces cerevisiae [Pascale 2010]
- 2-(4-phenoxybutyl)-1H-isoindole-1,3(2H)-dione; Saccharomyces cerevisiae [Pascale 2010]
- 2-(5-phenoxypentyl)-1H-isoindole-1,3(2H)-dione; Saccharomyces cerevisiae [Pascale 2010]
- 2-(6-phenoxyhexyl)-1H-isoindole-1,3(2H)-dione; Saccharomyces cerevisiae [Pascale 2010]
- 2-(8-phenoxyoctyl)-1H-isoindole-1,3(2H)-dione; Saccharomyces cerevisiae [Pascale 2010]
- 2-(9-phenoxynonyl)-1H-isoindole-1,3(2H)-dione; Saccharomyces cerevisiae [Pascale 2010]
- 2-[10-(2,4-dichloro-6-nitrophenoxy)decyl]-1H-isoindole-1,3(2H)-dione; Saccharomyces cerevisiae [Pascale 2010]
- 2-[10-(2,4-dichlorophenoxy)decyl]-1H-isoindole-1,3(2H)-dione; Saccharomyces cerevisiae [Pascale 2010]
- 2-[10-(2,4-dinitrophenoxy)decyl]-1H-isoindole-1,3(2H)-dione; Saccharomyces cerevisiae [Pascale 2010]
- 2-[10-(2,6-dimethyl-4-nitrophenoxy)decyl]-1H-isoindole-1,3(2H)-dione; Saccharomyces cerevisiae [Pascale 2010]
- 2-[10-(2,6-dimethylphenoxy)decyl]-1H-isoindole-1,3(2H)-dione; Saccharomyces cerevisiae [Pascale 2010]
- 2-[10-(2-nitrophenoxy)decyl]-1H-isoindole-1,3(2H)-dione; Saccharomyces cerevisiae [Pascale 2010]
- 2-[10-(3,4-dichlorophenoxy)decyl]-1H-isoindole-1,3(2H)-dione; Saccharomyces cerevisiae [Pascale 2010]
- 2-[10-(3-chlorophenoxy)decyl]-1H-isoindole-1,3(2H)-dione; Saccharomyces cerevisiae [Pascale 2010]
- 2-[10-(3-nitrophenoxy)decyl]-1H-isoindole-1,3(2H)-dione; Saccharomyces cerevisiae [Pascale 2010]
- 2-[10-(4,5-dichloro-2-nitrophenoxy)decyl]-1H-isoindole-1,3(2H)-dione; Saccharomyces cerevisiae [Pascale 2010]
- 2-[10-(4-chloro-2,6-dimethyl-3-nitrophenoxy)decyl]-1H-isoindole-1,3(2H)-dione; Saccharomyces cerevisiae [Pascale 2010]
- 2-[10-(4-chloro-2,6-dimethylphenoxy)decyl]-1H-isoindole-1,3(2H)-dione; Saccharomyces cerevisiae [Pascale 2010]
- 2-[10-(4-chloro-2-nitrophenoxy)decyl]-1H-isoindole-1,3(2H)-dione; Saccharomyces cerevisiae [Pascale 2010]
- 2-[10-(4-chlorophenoxy)decyl]-1H-isoindole-1,3(2H)-dione; Saccharomyces cerevisiae [Pascale 2010]
- 2-[10-(4-methylphenoxy)decyl]-1H-isoindole-1,3(2H)-dione; Saccharomyces cerevisiae [Pascale 2010]
- 2-[10-(4-nitrophenoxy)decyl]-1H-isoindole-1,3(2H)-dione; Saccharomyces cerevisiae [Pascale 2010]
- 2-[10-(5-chloro-2-methyl-4-nitrophenoxy)decyl]-1H-isoindole-1,3(2H)-dione; Saccharomyces cerevisiae [Pascale 2010]
- 2-[10-(5-chloro-2-methylphenoxy)decyl]-1H-isoindole-1,3(2H)-dione; Saccharomyces cerevisiae [Pascale 2010]
- 2-[10-[2-nitro-4-(trifluoromethyl)phenoxy]decyl]-1H-isoindole-1,3(2H)-dione; Saccharomyces cerevisiae [Pascale 2010]
- 2-[10-[4-(trifluoromethyl)phenoxy]decyl]-1H-isoindole-1,3(2H)-dione; Saccharomyces cerevisiae [Pascale 2010]
- 2-[10-[4-nitro-3-(trifluoromethyl)phenoxy]decyl]-1H-isoindole-1,3(2H)-dione; Saccharomyces cerevisiae [Pascale 2010]
- 2-[2-(4-chloro-2,6-dimethylphenoxy)ethyl]-1H-isoindole-1,3(2H)-dione; Saccharomyces cerevisiae [Pascale 2010]
- 2-[2-(4-chloro-2-methylphenoxy)ethyl]-1H-isoindole-1,3(2H)-dione; Saccharomyces cerevisiae [Pascale 2010]
- 2-[2-(4-chlorophenoxy)ethyl]-1H-isoindole-1,3(2H)-dione; Saccharomyces cerevisiae [Pascale 2010]
- 2-[3-(2,3-dichlorophenoxy)propyl]-1H-isoindole-1,3(2H)-dione; Saccharomyces cerevisiae [Pascale 2010]
- 2-[3-(3,4-dichlorophenoxy)propyl]-1H-isoindole-1,3(2H)-dione; Saccharomyces cerevisiae [Pascale 2010]
- 2-[3-(4-chloro-2,6-dimethylphenoxy)propyl]-1H-isoindole-1,3(2H)-dione; Saccharomyces cerevisiae [Pascale 2010]
- 2-[3-(4-chloro-2-methylphenoxy)propyl]-1H-isoindole-1,3(2H)-dione; Saccharomyces cerevisiae [Pascale 2010]
- 2-[3-(4-chlorophenoxy)propyl]-1H-isoindole-1,3(2H)-dione; Saccharomyces cerevisiae [Pascale 2010]
- 2-amino-1,3-dihydroxy-12H-benzo[b]xanthen-12-one; Saccharomyces cerevisiae [Liu 2008]
- 2-Iodoacetamide; Lactobacillus acidophilus [Li 1983]
- 23-hydroxyursolic acid (triterpene acid isolated from Lagerstroemia speciosa leaves, moderate inhibitory activity); Saccharomyces cerevisiae [Hou 2008]
- 3'-(3-methylbut-2-enyl)-3',4',7-trihydroxyflavane; Homo sapiens [Ryu 2010]
- 3'-O-methylponkoranol (inhibits the different subunits to different extents, with extraordinary selectivity for C-terminal subunit of the enzyme); Homo sapiens [Eskandari 2011]
- 3,19-(p-methanoxylphenylmethene-O-)-andrographolide; Saccharomyces cerevisiae [Xu 2007]
- 3,3',4,5,5'-pentahydroxy-trans-stilbene (isolated from seeds of Syagrus romanzoffiana); Geobacillus stearothermophilus [Lam 2008]
- 3,4-dihydroxyisolonchocarpin (noncompetitive inhibition); Homo sapiens [Ryu 2010]
- 3-(3-bromopropoxy)-1-hydroxy-12H-benzo[b]xanthen-12-one; Saccharomyces cerevisiae [Liu 2008]
- 3-(3-bromopropoxy)-1-hydroxy-9H-xanthen-9-one; Saccharomyces cerevisiae [Liu 2008]
- 3-deoxy-D-glucose (strong inhibition); Entamoeba histolytica [Bravo-Torres 2004]
- 3-keto,16alpha-hydroxy,24-noroleanolic acid; Saccharomyces cerevisiae [Luo 2008]
- 3-keto,16alpha-hydroxy,24-noroleanolic acid 28-O-alpha-L-arabinopyranosyl-(1-4)-alpha-L-arabinopyranosyl-(1-3)-beta-D-xylopyranosyl-(1-4)-alpha-L-rhamnopyranosyl-(1-2)-beta-D-fucopyranosyl ester; Saccharomyces cerevisiae [Luo 2008]
- 3-O-alpha-L-(3'',4''-di-(Z)-p-coumaroyl)-rhamnopyranoside; Geobacillus stearothermophilus [Lee 2008]
- 3-O-beta-D-galactopyranosyl-(1-2)-[beta-D-xylopyranosyl-(1-3)]-beta-D-glucuronopyranosyl gypsogenin 28-O-(6-O-acetyl)-beta-D-glucopyranosyl-(1-3)-[beta-D-xylopyranosyl-(1-4)]-alpha-L-rhamnopyranosyl-(1-2)-beta-D-fucopyranoside; Saccharomyces cerevisiae [Luo 2008]
- 3-O-beta-D-galactopyranosyl-(1-2)-[beta-D-xylopyranosyl-(1-3)]-beta-D-glucuronopyranosyl gypsogenin 28-O-alpha-L-arabinopyranosyl-(1-3)-beta-D-xylopyranosyl-(1-4)-alpha-L-rhamnopyranosyl-(1-2)-beta-D-fucopyranoside; Saccharomyces cerevisiae [Luo 2008]
- 3-O-beta-D-galactopyranosyl-(1-2)-beta-D-glucuronopyranosyl gypsogenin 28-O-beta-D-xylopyranosyl-(1-4)-alpha-Lrhamnopyranosyl-(1-2)-beta-D-fucopyranoside; Saccharomyces cerevisiae [Luo 2008]
- 4'-(4-toluenesulfonamide)-3,4-dihydroxychalcone; Homo sapiens [Jhong 2015]
- 4'-amino-4-hydroxychalcone; Homo sapiens [Jhong 2015]
- 4-[(E)-2-[(1S,4aS,8aR)-2,5,5,8a-tetramethyl-4-oxo-1,4,4a,5,6,7,8,8a-octahydronaphthalen-1-yl]ethenyl]furan-2(5H)-one; Rattus norvegicus [Prabhakar Reddy 2009]
- 4-amino-1,3-dihydroxy-12H-benzo[b]xanthen-12-one; Saccharomyces cerevisiae [Liu 2008]
- 4-amino-1,3-dihydroxy-9H-xanthen-9-one; Saccharomyces cerevisiae [Liu 2008]

References:
[Li 1983] Li, K.B.; Chan, K.Y. Production and properties of alpha-glucosidase from Lactobacillus acidophilus (1983), Appl. Environ. Microbiol., 46, 1380-1387.
[Bravo-Torres 2003] Bravo-Torres, J.C.; Calvo-Mendez, C.; Flores-Carreon, A.; Lopez-Romero, E. Purification and biochemical characterization of a soluble alpha-glucosidase from the parasite Entamoeba histolytica (2003), Antonie van Leeuwenhoek, 84, 169-178.
[Bravo-Torres 2004] Bravo-Torres, J.C.; Villagomez-Castro, J.C.; Calvo-Mendez, C.; Flores-Carreon, A.; Lopez-Romero, E. Purification and biochemical characterisation of a membrane-bound alpha-glucosidase from the parasite Entamoeba histolytica (2004), Int. J. Parasitol., 34, 455-462.
[Ter Kuile 2000] Ter Kuile, B.H.; Hrdy, I.; Sanchez, L.B.; Muller, M. Purification and specificity of two alpha-glucosidase isoforms of the parasitic protist Trichomonas vaginalis (2000), J. Eukaryot. Microbiol., 47, 440-442.
[Hakamata 2005] Hakamata, W.; Muroi, M.; Kadokura, K.; Nishio, T.; Oku, T.; Kimura, A.; Chiba, S.; Takatsuki, A. Aglycon specificity profiling of alpha-glucosidases using synthetic probes (2005), Bioorg. Med. Chem. Lett., 15, 1489-1492.
[Ezeji 2006] Ezeji, T.C.; Bahl, H. Purification, characterization, and synergistic action of phytate-resistant alpha-amylase and alpha-glucosidase from Geobacillus thermodenitrificans HRO10 (2006), J. Biotechnol., 125, 27-38.
[Tanabe 2007] Tanabe, G.; Yoshikai, K.; Hatanaka, T.; Yamamoto, M.; Shao, Y.; Minematsu, T.; Muraoka, O.; Wang, T.; Matsuda, H.; Yoshikawa, M. Biological evaluation of de-O-sulfonated analogs of salacinol, the role of sulfate anion in the side chain on the alpha-glucosidase inhibitory activity (2007), Bioorg. Med. Chem., 15, 3926-3937.
[Xu 2007] Xu, H.W.; Dai, G.F.; Liu, G.Z.; Wang, J.F.; Liu, H.M. Synthesis of andrographolide derivatives: a new family of alpha-glucosidase inhibitors (2007), Bioorg. Med. Chem., 15, 4247-4255.
[Luo 2008] Luo, J.G.; Ma, L.; Kong, L.Y. New triterpenoid saponins with strong alpha-glucosidase inhibitory activity from the roots of Gypsophila oldhamiana (2008), Bioorg. Med. Chem., 16, 2912-2920.
[Hari Babu 2008] Hari Babu, T.; Rama Subba Rao, V.; Tiwari, A.K.; Suresh Babu, K.; Srinivas, P.V.; Ali, A.Z.; Madhusudana Rao, J. Synthesis and biological evaluation of novel 8-aminomethylated oroxylin A analogues as alpha-glucosidase inhibitors (2008), Bioorg. Med. Chem. Lett., 18, 1659-1662.
[Mohamed 2007] Mohamed, S.A.; Fahmy, A.S.; Salah, H.A. Disaccharidase activities in camel small intestine: Biochemical investigations of maltase-glucoamylase activity (2007), Comp. Biochem. Physiol. B, 146B, 124-130.
[Kim 2007] Kim, J.H.; Kim, H.J.; Park, H.W.; Youn, S.H.; Choi, D.Y.; Shin, C.S. Development of inhibitors against lipase and alpha-glucosidase from derivatives of monascus pigment (2007), FEMS Microbiol. Lett., 276, 93-98.
[Sim 2008] Sim, L.; Quezada-Calvillo, R.; Sterchi, E.E.; Nichols, B.L.; Rose, D.R. Human intestinal maltase-glucoamylase: crystal structure of the N-terminal catalytic subunit and basis of inhibition and substrate specificity (2008), J. Mol. Biol., 375, 782-792.
[Tadera 2006] Tadera, K.; Minami, Y.; Takamatsu, K.; Matsuoka, T. Inhibition of alpha-glucosidase and alpha-amylase by flavonoids (2006), J. Nutr. Sci. Vitaminol., 52, 149-153.
[Quezada-Calvillo 2007b] Quezada-Calvillo, R.; Robayo-Torres, C.C.; Ao, Z.; Hamaker, B.R.; Quaroni, A.; Brayer, G.D.; Sterchi, E.E.; Baker, S.S.; Nichols, B.L. Luminal substrate 'brake' on mucosal maltase-glucoamylase activity regulates total rate of starch digestion to glucose (2007), J. Pediatr. Gastroenterol. Nutr., 45, 32-43.
[Lam 2008] Lam, S.H.; Chen, J.M.; Kang, C.J.; Chen, C.H.; Lee, S.S. alpha-Glucosidase inhibitors from the seeds of Syagrus romanzoffiana (2008), Phytochemistry, 69, 1173-1178.
[Liu 2008] Liu, Y.; Ke, Z.; Cui, J.; Chen, W.H.; Ma, L.; Wang, B. Synthesis, inhibitory activities, and QSAR study of xanthone derivatives as alpha-glucosidase inhibitors (2008), Bioorg. Med. Chem., 16, 7185-7192.
[Park 2008] Park, H.; Hwang, K.Y.; Kim, Y.H.; Oh, K.H.; Lee, J.Y.; Kim, K. Discovery and biological evaluation of novel alpha-glucosidase inhibitors with in vivo antidiabetic effect (2008), Bioorg. Med. Chem. Lett., 18, 3711-3715.
[Ngoupayo 2008] Ngoupayo, J.; Tabopda, T.K.; Ali, M.S.; Tsamo, E. alpha-Glucosidase inhibitors from Garcinia brevipedicellata (Clusiaceae) (2008), Chem. Pharm. Bull., 56, 1466-1469.
[Yoshimizu 2008] Yoshimizu, M.; Tajima, Y.; Matsuzawa, F.; Aikawa, S.; Iwamoto, K.; Kobayashi, T.; Edmunds, T.; Fujishima, K.; Tsuji, D.; Itoh, K.; Ikekita, M.; Kawashima, I.; Sugawara, K.; Ohyanagi, N.; Suzuki, T.; Togawa, T.; Ohno, K.; Sakuraba, H. Binding parameters and thermodynamics of the interaction of imino sugars with a recombinant human acid alpha-glucosidase (alglucosidase alfa): insight into the complex formation mechanism (2008), Clin. Chim. Acta, 391, 68-73.
[Ma 2008] Ma, C.M.; Hattori, M.; Daneshtalab, M.; Wang, L. Chlorogenic acid derivatives with alkyl chains of different lengths and orientations: potent alpha-glucosidase inhibitors (2008), J. Med. Chem., 51, 6188-6194.
[Atta-ur-Rahman 2008] Atta-ur-Rahman, F.A.; Zareen, S.; Choudhary, M.I.; Akhtar, M.N.; Khan, S.N. alpha-Glucosidase inhibitory activity of triterpenoids from Cichorium intybus (2008), J. Nat. Prod., 71, 910-913.
[Lee 2008] Lee, S.S.; Lin, H.C.; Chen, C.K. Acylated flavonol monorhamnosides, alpha-glucosidase inhibitors, from Machilus philippinensis (2008), Phytochemistry, 69, 2347-2353.
[Kim 2008] Kim, K.Y.; Nam, K.A.; Kurihara, H.; Kim, S.M. Potent alpha-glucosidase inhibitors purified from the red alga Grateloupia elliptica (2008), Phytochemistry, 69, 2820-2825.
[Hou 2008] Hou, W.; Li, Y.; Zhang, Q.; Wei, X.; Peng, A.; Chen, L.; Wei, Y. Triterpene acids isolated from Lagerstroemia speciosa leaves as alpha-glucosidase inhibitors (2008), Phytother. Res., 23, 614-618.
[Frade-Perez 2010] Frade-Perez, M.D.; Hernandez-Cervantes, A.; Flores-Carreon, A.; Mora-Montes, H.M. Biochemical characterization of Candida albicans alpha-glucosidase I heterologously expressed in Escherichia coli (2010), Antonie van Leeuwenhoek, 98, 291-298.
[Prabhakar Reddy 2009] Prabhakar Reddy, P.; Tiwari, A.K.; Ranga Rao, R.; Madhusudhana, K.; Rama Subba Rao, V.; Ali, A.Z.; Suresh Babu, K.; Madhusudana Rao, J. New Labdane diterpenes as intestinal alpha-glucosidase inhibitor from antihyperglycemic extract of Hedychium spicatum (Ham. Ex Smith) rhizomes (2009), Bioorg. Med. Chem. Lett., 19, 2562-2565.
[Arcelli 2010] Arcelli, A.; Balducci, D.; Porzi, G.; Sandri, M. Chiral piperazine-2,5-dione derivatives as effective alpha-glucosidase inhibitors. Part 4 (2010), Chem. Biodivers., 7, 225-228.
[Hakamata 2009] Hakamata, W.; Kurihara, M.; Okuda, H.; Nishio, T.; Oku, T. Design and screening strategies for alpha-glucosidase inhibitors based on enzymological information (2009), Curr. Top. Med. Chem., 9, 3-12.
[Ryu 2010] Ryu, H.W.; Lee, B.W.; Curtis-Long, M.J.; Jung, S.; Ryu, Y.B.; Lee, W.S.; Park, K.H. Polyphenols from Broussonetia papyrifera displaying potent alpha-glucosidase inhibition (2010), J. Agric. Food Chem., 58, 202-208.
[Jones 2011] Jones, K.; Sim, L.; Mohan, S.; Kumarasamy, J.; Liu, H.; Avery, S.; Naim, H.Y.; Quezada-Calvillo, R.; Nichols, B.L.; Pinto, B.M.; Rose, D.R. Mapping the intestinal alpha-glucogenic enzyme specificities of starch digesting maltase-glucoamylase and sucrase-isomaltase (2011), Bioorg. Med. Chem., 19, 3929-3934.
[Eskandari 2011] Eskandari, R.; Jones, K.; Rose, D.R.; Pinto, B.M. Selectivity of 3-O-methylponkoranol for inhibition of N- and C-terminal maltase glucoamylase and sucrase isomaltase, potential therapeutics for digestive disorders or their sequelae (2011), Bioorg. Med. Chem. Lett., 21, 6491-6494.
[Pascale 2010] Pascale, R.; Carocci, A.; Catalano, A.; Lentini, G.; Spagnoletta, A.; Cavalluzzi, M.M.; De Santis, F.; De Palma, A.; Scalera, V.; Franchini, C. New N-(phenoxydecyl)phthalimide derivatives displaying potent inhibition activity towards alpha-glucosidase (2010), Bioorg. Med. Chem., 18, 5903-5914.
[Ferreira 2010] Ferreira, S.B.; Sodero, A.C.; Cardoso, M.F.; Lima, E.S.; Kaiser, C.R.; Silva, F.P.; Ferreira, V.F. Synthesis, biological activity, and molecular modeling studies of 1H-1,2,3-triazole derivatives of carbohydrates as alpha-glucosidases inhibitors (2010), J. Med. Chem., 53, 2364-2375.
[Stanley 2011] Stanley, D.; Rejzek, M.; Naested, H.; Smedley, M.; Otero, S.; Fahy, B.; Thorpe, F.; Nash, R.J.; Harwood, W.; Svensson, B.; Denyer, K.; Field, R.A.; Smith, A.M. The role of alpha-glucosidase in germinating barley grains (2011), Plant Physiol., 155, 932-943.
[Ferrer 2005] Ferrer, M.; Golyshina, O.V.; Plou, F.J.; Timmis, K.N.; Golyshin, P.N. A novel alpha-glucosidase from the acidophilic archaeon Ferroplasma acidiphilum strain Y with high transglycosylation activity and an unusual catalytic nucleophile (2005), Biochem. J., 391, 269-276.
[Yang 2016] Yang, H.; Chan, A.L.; LaVallo, V.; Cheng, Q. Quantitation of alpha-glucosidase activity using fluorinated carbohydrate array and MALDI-TOF-MS (2016), ACS Appl. Mater. Interfaces, 8, 2872-2878 .
[Jhong 2015] Jhong, C.; Riyaphan, J.; Lin, S.; Chia, Y.; Weng, C. Screening alpha-glucosidase and alpha-amylase inhibitors from natural compounds by molecular docking in silico (2015), Biofactors, 41, 242-251 .
[Kim 2017] Kim, N.R.; Jeong, D.W.; Ko, D.S.; Shim, J.H. Characterization of novel thermophilic alpha-glucosidase from Bifidobacterium longum (2017), Int. J. Biol. Macromol., 99, 594-599 .